Parp3 (MGI:MGI:1891258)
Organism: Mus musculus
Type: Gene Ontology causal activity model

Annotated activities:
- Parp3 has NAD+ poly-ADP-ribosyltransferase activity [sequence orthology: GO_REF:0000008]
- Parp3 acts causally upstream of or within protein localization to site of double-strand break [sequence orthology: GO_REF:0000008]
- Parp3 acts causally upstream of or within regulation of mitotic spindle organization [sequence orthology: GO_REF:0000008]
- Parp3 acts causally upstream of or within obsolete positive regulation of DNA ligation [sequence orthology: GO_REF:0000008]
- Parp3 acts causally upstream of or within double-strand break repair [sequence orthology: GO_REF:0000008]
- Parp3 acts causally upstream of or within telomere maintenance [sequence orthology: GO_REF:0000008]
Other statements:
- Parp3 (located in site of double-strand break) [sequence orthology: GO_REF:0000008]